genkwanin + S-adenosyl-L-methionine = apigenin 4',7-dimethyl ether + S-adenosyl-L-homocysteine
Rhea reaction RHEA:73263

Left side:
- genkwanin [genkwanin(1−)]: CHEBI:192700; formula C16H11O5, charge -1; SMILES COc1cc([O-])c2c(=O)cc(-c3ccc(O)cc3)oc2c1
- S-adenosyl-L-methionine [S-adenosyl-L-methionine zwitterion]: CHEBI:59789; formula C15H23N6O5S, charge 1; SMILES C[S+](CC[C@H]([NH3+])C(=O)[O-])C[C@H]1O[C@@H](n2cnc3c(N)ncnc32)[C@H](O)[C@@H]1O
Right side:
- apigenin 4',7-dimethyl ether [apigenin 7,4'-dimethyl ether]: CHEBI:2769; formula C17H14O5, charge 0; SMILES COc1ccc(-c2cc(=O)c3c(O)cc(OC)cc3o2)cc1
- S-adenosyl-L-homocysteine [S-adenosyl-L-homocysteine zwitterion]: CHEBI:57856; formula C14H20N6O5S, charge 0; SMILES Nc1ncnc2c1ncn2[C@@H]1O[C@H](CSCC[C@H]([NH3+])C(=O)[O-])[C@@H](O)[C@H]1O
Reaction SMILES (left to right): COC1=CC2=C(C(=O)C=C(C3=CC=C(O)C=C3)O2)C([O-])=C1.C[S+](CC[C@H]([NH3+])C(=O)[O-])C[C@H]1O[C@@H](N2C=NC3=C2N=CN=C3N)[C@H](O)[C@@H]1O>>COC1=CC=C(C2=CC(=O)C3=C(C=C(OC)C=C3O)O2)C=C1.NC1=NC=NC2=C1N=CN2[C@@H]1O[C@H](CSCC[C@H]([NH3+])C(=O)[O-])[C@@H](O)[C@H]1O
Status: approved, chemically balanced.
Gene Ontology function: GO:0102533 genkwanin 4'-O-methyltransferase activity
Cross-references: MetaCyc RXN-14750

Enzymes curated in Swiss-Prot (2 proteins, 1 organisms):
- Ocimum basilicum (Sweet basil): FOMT3, Flavonoid 4'-O-methyltransferase 3 (K0I7Q2; physiological direction left-to-right; experimental; PMID:22923679); FOMT5, Flavonoid 4'-O-methyltransferase 5 (K0ICR0; physiological direction left-to-right; experimental; PMID:22923679)

Literature: PMID:22923679
